Relations of Homo sapiens KIR3DL3 in Comparative Toxicogenomics Database, through Pathway Commons
This database curates links between chemicals and genes. Its gene-to-gene pairs are inferred by rule, often only because both genes are linked to the same chemical, so the cited papers may not show a direct effect.

KIR3DL3 is affected by Arsenic [PMID 18414638]; CGP 52608 [PMID 28238834]; benzo[a]pyrene [PMID 22316170]; cadmium atom [PMID 24376830]; copper(II) sulfate [PMID 19549813]; quercitrin [PMID 25193878]; valproic acid [PMID 29154799].
KIR3DL3 is in a complex with RORA.